Molybdopterin biosynthesis in Vibrio campbellii (strain ATCC BAA-1116)

Class: Cofactor biosynthesis

Member: Cyclic pyranopterin monophosphate synthase, gene moaC (VIBHAR_02952), UniProt A7MVD3, EC 4.6.1.17
  (8S)-3',8-cyclo-7,8-dihydroguanosine 5'-triphosphate = cyclic pyranopterin phosphate + diphosphate [RHEA:49580]
  Function: Catalyzes the conversion of (8S)-3',8-cyclo-7,8-dihydroguanosine 5'-triphosphate to cyclic pyranopterin monophosphate (cPMP).
  Evidence for the pathway: by sequence model
